Reaction: a 3-oxo-C85-cis-methoxy-mycolate-[pks13] + CO2 = 2-carboxyl-cerotoyl-pks13 + cis-methoxy-meroacyl-pks13-ks
Not balanced or not checked.
Compounds:
- a 3-oxo-C85-cis-methoxy-mycolate-[pks13] (MNXM10089; metacycM:3-oxo-C85-cis-methoxy-mycolate-pks13), C85H165O3*, charge 0, SMILES [*]C(=O)C(CCCCCCCCCCCCCCCCCCCCCCCCCC)C(=O)CCCCCCCCCCCCCCCC1CC1CCCCCCCCCCCCCCCCC(OC)C(C)CCCCCCCCCCCCCCCCCC
- CO2 (MNXM13; chebi:16526), CO2, charge 0, SMILES O=C=O
- 2-carboxyl-cerotoyl-pks13 (MNXM478731; seedM:cpd21913), C27H50O3*, charge -1, SMILES [*]C(=O)C(CCCCCCCCCCCCCCCCCCCCCCCC)C(=O)[O-]
- cis-methoxy-meroacyl-pks13-ks (MNXM499519; seedM:cpd28472)

The same reaction in each source database:
- ModelSEED: 2-carboxyl-cerotoyl-pks13 + cis-methoxy-meroacyl-pks13-ks = CO2 + 3-oxo-C85-cis-methoxy-mycolate-pks13

Names: 3-oxo-C85-cis-methoxy-mycolate-synthase; RXN1G-887.c
EC numbers: 2.1.1.-
Source identifiers: ModelSEED rxn26715
MetaNetX MNXR177863
